Text mining of the figure suggests these Homo sapiens genes: MIR200B, MIR429, ZEB2, ZEB1, MIR155, HIVEP2, CEBPB

Caption: Schematic indicating the role of cellular and EBV miRNAs in EBV latency and reactivation. Cellular miRNAs have distinct functions in EBV latency and lytic reactivation by directly targeting transcription factors on Zp or regulating the signaling pathway related to expression of Zta. Nevertheless, the EBV-encoded miRNAs inhibit the transition from latent to lytic viral replication, which occurs both through modulation of specific signaling pathways as well as through the restriction of its own gene expression. Notably, the EBV-encoded mi-BART20-5p can directly target the transcripts of the BZLF1 and BRLF1 genes.
Paper: Epstein-Barr virus lytic reactivation regulation and its pathogenic role in carcinogenesis. Hongde Li, et al. Int J Biol Sci. 2016;12(11):1309-1318. PMC5118777, Figure 3
Pathway figure: Schematic indicating the role of cellular and EBV miRNAs in EBV latency and reactivation
